ces3 (ZFIN:ZDB-GENE-030131-9563)
GO-CAM causal activity model. Organism: Danio rerio.

Other statements:
- ces3 (located in motile cilium) [PMID 25139857]